A glycan

Properties
- Mass: 828.7
- Composition: (Fru)1 (Fruf)4

This glycan is (Fru)1 (Fruf)4.
KEGG glycan G07051

Cross-references
- CCSD
- GlyTouCan: G26300AO
- JCGGDB: JCGG-STR001472
